MNXR157585: Galactolipid galactosyltransferase(20:5(5Z,8Z,11Z,14Z,17Z)/16:2(9Z,12Z))

Reaction: Digalactosyl-diacylglycerol(20:5(5Z,8Z,11Z,14Z,17Z)/16:2(9Z,12Z)) + 1,2-Diacyl-sn-glycerol (1-(9Z)-octadecenoyl,2-(9Z)-hexadecenoyl, 18:1(9Z)/16:1(9Z)) = 1,2-Diacyl-3-O-galactosyl-sn-glycerol(20:5(5Z,8Z,11Z,14Z,17Z)/16:2(9Z,12Z)) + Monogalactosyldiacylglycerol (1-(9Z)-octadecenoyl,2-(9Z)-hexadecenoyl, 18:1(9Z)/16:1(9Z))
Not balanced or not checked.
Compounds:
- Digalactosyl-diacylglycerol(20:5(5Z,8Z,11Z,14Z,17Z)/16:2(9Z,12Z)) (MNXM1092846; biggM:dgdg205n3162n4)
- 1,2-Diacyl-sn-glycerol (1-(9Z)-octadecenoyl,2-(9Z)-hexadecenoyl, 18:1(9Z)/16:1(9Z)) (MNXM147343; biggM:12dgr1819Z1619Z)
- 1,2-Diacyl-3-O-galactosyl-sn-glycerol(20:5(5Z,8Z,11Z,14Z,17Z)/16:2(9Z,12Z)) (MNXM1093379; biggM:mgdg205n3162n4)
- Monogalactosyldiacylglycerol (1-(9Z)-octadecenoyl,2-(9Z)-hexadecenoyl, 18:1(9Z)/16:1(9Z)) (MNXM147159; biggM:mgdg1819Z1619Z)

The same reaction in each source database:
- BiGG GGGT_EPA_HDDE_6_h (Galactolipid galactosyltransferase(20:5(5Z,8Z,11Z,14Z,17Z)/16:2(9Z,12Z))): 1,2-Diacyl-sn-glycerol (1-(9Z)-octadecenoyl,2-(9Z)-hexadecenoyl, 18:1(9Z)/16:1(9Z)) + Digalactosyl-diacylglycerol(20:5(5Z,8Z,11Z,14Z,17Z)/16:2(9Z,12Z)) = Monogalactosyldiacylglycerol (1-(9Z)-octadecenoyl,2-(9Z)-hexadecenoyl, 18:1(9Z)/16:1(9Z)) + 1,2-Diacyl-3-O-galactosyl-sn-glycerol(20:5(5Z,8Z,11Z,14Z,17Z)/16:2(9Z,12Z))
